sting1 (ZFIN:ZDB-GENE-120921-1)
Organism: Danio rerio
Type: Gene Ontology causal activity model

Annotated activities:
- sting1 acts causally upstream of or within innate immune response [mutant phenotype: PMID 29942316]
- sting1 acts causally upstream of or within regulation of type I interferon production [direct assay: PMID 23091644]
- sting1 acts causally upstream of or within positive regulation of defense response to virus by host [direct assay: PMID 23091644]
- sting1 acts causally upstream of or within regulation of autophagy [genetic interaction: PMID 24922577]
- sting1 acts causally upstream of or within response to virus [mutant phenotype: PMID 25972544]
- sting1 acts causally upstream of or within positive regulation of non-canonical NF-kappaB signal transduction [genetic interaction: PMID 29942316]
- sting1 acts causally upstream of or within cytoplasmic pattern recognition receptor signaling pathway [direct assay: PMID 23091644]
Other statements:
- sting1 (located in endoplasmic reticulum) [direct assay: PMID 23091644]